Curated model of A. baumannii AB5075 (BioModels MODEL2406250009): Nitrogen metabolism
Organism: Acinetobacter baumannii AB5075
11 reactions and 15 genes.
The model assigns no subsystems; reactions are grouped by the KEGG pathway of their KEGG reaction, so a group may be only a fragment of its pathway.

1. Carbamate deaminase (CBMD), EC 4.2.1.104, 3.5.1.110
   Carbamate + 2 H+ → CO2 + Ammonium  (cytosol)
   Genes: none (spontaneous)

2. FORAMD, EC 3.5.1.49
   H2O + Formamide → Formate + Ammonium  (cytosol)

3. HCO3 equilibration reaction (HCO3E), EC 4.2.1.1
   CO2 + H2O ⇌ H+ + Bicarbonate  (cytosol)
   Genes: ABUW_2913 or ABUW_0259 or ABUW_2524 (can also be spontaneous)

4. Ferredoxin-nitrate reductase (NAR_syn), EC 1.7.7.2
   2 H+ + Nitrate + 2 Reduced ferredoxin → H2O + Nitrite + 2 Oxidized ferredoxin  (cytosol)
   Genes: ABUW_1706

5. Nitrite Reductase (NADH) (NTRIR2x), EC 1.7.1.4, 1.7.1.15
   5 H+ + 3 NADH + Nitrite → 2 H2O + 3 NAD+ + Ammonium  (cytosol)
   Genes: ABUW_1704 or ABUW_1705

6. NADH:flavorubredoxin oxidoreductase (NHFRBO), EC 1.7.1.14
   H+ + NADH + 2 Nitric oxide → H2O + Nitrous oxide + NAD+  (cytosol)
   Genes: ABUW_2902 or (ABUW_1151 and ABUW_2902)

7. Glutamine synthetase (GLNS), EC 6.3.1.2
   ATP + L-Glutamate + Ammonium → ADP + L-Glutamine + H+ + Phosphate  (cytosol)
   Genes: ABUW_1207 or ABUW_1586

8. Glutamate synthase  NADH2 (GLUSx), EC 1.4.1.14
   2-Oxoglutarate + L-Glutamine + H+ + NADH → 2 L-Glutamate + NAD+  (cytosol)
   Genes: ABUW_1690

9. Glutamate dehydrogenase  NAD (GLUDxi), EC 1.4.1.4, 1.4.1.2, 1.4.1.3
   L-Glutamate + H2O + NAD+ → 2-Oxoglutarate + H+ + NADH + Ammonium  (cytosol)
   Genes: ABUW_0350 or ABUW_2869

10. Glutamate dehydrogenase (NADP) (GLUDy), EC 1.4.1.4, 1.4.1.13, 1.4.1.3
   L-Glutamate + H2O + NADP+ ⇌ 2-Oxoglutarate + H+ + NADPH + Ammonium  (cytosol)
   Genes: ABUW_0350 or ABUW_2869

11. Glutamate synthase (NADPH) (GLUSy), EC 1.4.1.13
   2-Oxoglutarate + L-Glutamine + H+ + NADPH → 2 L-Glutamate + NADP+  (cytosol)
   Genes: ABUW_0298 and ABUW_0299

Genes: ABUW_1207, ABUW_1586, ABUW_0350, ABUW_2869, ABUW_1690, ABUW_0298, ABUW_0299, ABUW_2913, ABUW_0259, ABUW_2524, ABUW_1706, ABUW_2902, ABUW_1151, ABUW_1704, ABUW_1705